Pathway figure: Signaling pathways involved in the co-stimulation of the canalicular targeting of AE2 and AQP8 by cAMP
Paper: Dynamic localization of hepatocellular transporters in health and disease. Marcelo G Roma, et al. World J Gastroenterol. 2008 Nov 28;14(44):6786-6801. PMC2773873, Figure 5
Text mining of the figure suggests these Homo sapiens genes: PIK3CG, PIK3R3, PRKACG, PRKACA, PIK3CD, PRKCB, NBPF3, PRKAR1A, PRKCE, PRKCG, PRKCD, PRKAR2B, PIK3R5, PRKCA, PIK3R4, PIK3CA, PIK3CB, PRKD3, PRKCZ, AQP8, PRKCH, PRKAR2A, PRKCI, PRKCQ, PIK3R6, PRKACB, PRKAR1B

Caption: Signaling pathways involved in the co-stimulation of the canalicular targeting of AE2 and AQP8 by cAMP. AE2 and AQP8 are co-localized in the same population of pericanalicular vesicles, thus explaining common signaling modulation. cAMP stimulates AE2 and AQP8 targeting via activation of PKA. The PI3K pathway mediates the cAMP-stimulated, PKA-dependent targeting of AQP8, and probably that of AE2. cAMP effect on both transporters is counteracted by activation of PKC.
